AMP biosynthesis via de novo pathway in Syntrophotalea carbinolica (strain DSM 2380 / NBRC 103641 / GraBd1) (Pelobacter carbinolicus)

Class: Purine metabolism

Sub-pathway: AMP from IMP
Step 1 of 2: Adenylosuccinate synthetase, gene purA (Pcar_0203), UniProt Q3A828, EC 6.3.4.4
  IMP + L-aspartate + GTP = N(6)-(1,2-dicarboxyethyl)-AMP + GDP + phosphate + 2 H(+) [RHEA:15753]
  Cofactors: Mg(2+)
  Location: Cytoplasm
  Evidence for the pathway: by sequence model
